Biosynthesis of tartrolon D, tartrolon E in Teredinibacter turnerae T7901

Organism: Teredinibacter turnerae T7901 (NCBI taxon 377629)
Biosynthetic class: PKS, Type I (ketide length 9; cyclases trtJ)
Locus: CP001614.2, positions 2282355-2332601
Annotation: completeness unknown, quality questionable.

Compounds
- tartrolon D: C44H68O14, 820.4609 Da; class Macrocyclic polyketide; SMILES [C@@H]1([H])C2[O@@][C@@](O)(C(C(O[C@H](CCC=CC=CCC[C@H](O)CC([C@H]([H])[C@H]3O[C@@](O)(C(O)C(=O)O[C@@H](C)CCC=CC=CCC[C@H](O)CC1=O)[C@H](C)CC3)=O)C)=O)O)[C@H](C)CC2; bioactivity: cytotoxic at 0.16 micromolar, anti-Gram-positive; structure evidence: NMR [doi:10.1021/np9006603]; database ids npatlas:NPA017729, pubchem:169491647, chebi:206040
- tartrolon E: C44H64O14BNa, 850.4287 Da; class Cyclic polyketide, Macrocyclic polyketide; SMILES [C@@H]1([H])[C@H]2O[C@]3(O[B-]45O[C@@]6([C@@H](O4)C(=O)O[C@@H](C)CCC=CC=CCC[C@H](O)CC1=O)O[C@@H](CC[C@H]6C)[C@@H]([H])C(=O)C[C@@H](O)CCC=CC=CCC[C@H](C)OC(=O)[C@@H]3O5)[C@H](C)CC2; bioactivity: anti-Gram-positive at 0.095 micromolar, anticancer at 2.0 micromolar, anti-Gram-negative at 0.36 micromolar; structure evidence: NMR [doi:10.1073/pnas.1213892110]

Operon: trtB, trtF, trtE, trtA, trtG, trtH, trtI, trtJ, trtD, trtC

Genes, in cluster order
- trtA (TERTU_2198, ACR12697.1): acetyltransferase, GNAT family
- trtB (TERTU_2199, ACR11036.1): malonyltransferase. predicted role: biosynthetic; domain order PKS_AT; EC 2.3.1.39
- trtC (TERTU_2200, ACR10705.1): putative lipoprotein
- trtD (TERTU_2202, ACR13997.1): modular polyketide synthase, type I PKS. predicted role: biosynthetic; domain order FkbH - PP-binding - PKS_KS(Trans-AT-KS) - Trans-AT_docking - PKS_DH2 - PKS_KR - PKS_PP - PKS_KS(Trans-AT-KS) - PKS_DHt - PKS_KR - PP-binding - PKS_KS(Trans-AT-KS)
- trtE (TERTU_2203, ACR12418.1): modular polyketide synthase, type I PKS. predicted role: biosynthetic; domain order PKS_DH2 - ACP - PKS_KS(Trans-AT-KS) - PKS_DH2 - PKS_KR - PP-binding - PKS_KS(Trans-AT-KS) - PP-binding - PKS_KS(Hybrid-KS) - PKS_KR - PP-binding - PKS_KS(Trans-AT-KS) - PKS_PP - PKS_KS(Trans-AT-KS)
- trtF (TERTU_2204, ACR13065.1): modular polyketide synthase, type I PKS. predicted role: biosynthetic; domain order PKS_KR - PKS_PP - PKS_KS(Trans-AT-KS) - PKS_DHt - PKS_DH2 - PKS_KR - cMT - PP-binding - PKS_KS(Trans-AT-KS) - PKS_DHt - PP-binding - PKS_KS(Trans-AT-KS) - Trans-AT_docking - ACP
- trtG (TERTU_2205, ACR11438.1): oxygenase. predicted role: other
- trtH (TERTU_2206, ACR13893.1): thioesterase. predicted role: biosynthetic, additional; domain order Thioesterase
- trtI (TERTU_2207, ACR12981.1): dioxygenase. predicted role: biosynthetic, additional
- trtJ (TERTU_2208, ACR13421.1): polyketide cyclase. domain order Polyketide_cyc2

References: PMID 23288898, doi:10.1021/np9006603, doi:10.1073/pnas.1213892110